Relations of Homo sapiens VSTM2L in Comparative Toxicogenomics Database, through Pathway Commons
This database curates links between chemicals and genes. Its gene-to-gene pairs are inferred by rule, often only because both genes are linked to the same chemical, so the cited papers may not show a direct effect.

VSTM2L has its expression controlled by PPARA [PMID 19710929]; TGFB1 [PMID 30165855].
VSTM2L is affected by 17beta-estradiol [PMID 30165855, 31614463]; N(alpha)-methyl-L-tryptophan [PMID 31054353]; Nor-9-carboxy-delta9-THC [PMID 30521419]; S-(1,2-dichlorovinyl)-L-cysteine [PMID 35811015]; aflatoxin B1 [PMID 32234424]; benzo[a]pyrene [PMID 20064835, 27901495, 32234424]; bis(2-ethylhexyl) phthalate [PMID 31163220]; bisphenol A [PMID 31601247]; cadmium atom [PMID 31082426]; calcitriol [PMID 21592394]; cyclosporin A [PMID 20106945]; doxorubicin [PMID 29803840]; lead(0) [PMID 28903495]; lipopolysaccharide [PMID 35811015]; methylmercury chloride [PMID 28001369]; pentanal [PMID 26079696]; pirinixic acid [PMID 19710929]; silicon dioxide [PMID 25895662]; sunitinib [PMID 31533062]; testosterone [PMID 21592394]; triclosan [PMID 30510588]; tunicamycin [PMID 22378314]; valproic acid [PMID 23179753, 25979313, 27188386, 29154799].